Organism: Homo sapiens
Source: HGNC, mainclass

Members (11):
1. KLRB1, KLRC1, KLRC2, KLRC3, KLRC4, KLRD1, KLRF1, KLRF2, KLRG1, KLRG2, KLRK1

Category: Killer cell lectin like receptors